Complex: SLN-PLN-SERCA2A complex
Species: Homo sapiens
Database: CORUM
Synonyms: SLN-PLN-ATP2A2 complex
Functions: regulation of ATPase-coupled calcium transmembrane transporter activity
Cell line: Skeletal muscle fibers
Purification: coimmunoprecipitation
Reference: PMID 24358354

Subunits (3):
- ATP2A2 (ATPase sarcoplasmic/endoplasmic reticulum Ca2+ transporting 2): Sarcoplasmic/endoplasmic reticulum calcium ATPase 2
- PLN (phospholamban): Phospholamban
- SLN (sarcolipin): Sarcolipin
